A pathway curated in 1 organisms.

Members:
- Probable prephenate dehydrogenase NovF (EC 1.3.1.12), 1 protein: prephenate + NAD(+) = 3-(4-hydroxyphenyl)pyruvate + CO2 + NADH
- Novobiocin biosynthesis protein H (EC 6.-.-.-), 1 protein
- Cytochrome P450 NovI (EC 1.14.-.-), 1 protein
- Short-chain reductase protein NovJ (EC 1.1.1.-), 1 protein
- Short-chain dehydrogenase/reductase family member NovK, 1 protein
- 8-demethylnovobiocic acid synthase (EC 6.3.1.15), 1 protein: 3-amino-4,7-dihydroxycoumarin + 3-dimethylallyl-4-hydroxybenzoate + ATP = 8-desmethylnovobiocic acid + AMP + diphosphate
- L-demethylnoviosyl transferase (EC 2.4.1.302), 1 protein: dTDP-4-O-demethyl-beta-L-noviose + novobiocic acid = desmethyldescarbamoylnovobiocin + dTDP + H(+)
- Decarbamoylnovobiocin carbamoyltransferase (EC 2.1.3.12), 1 protein: descarbamoylnovobiocin + carbamoyl phosphate = novobiocin + phosphate
- 8-demethylnovobiocic acid C(8)-methyltransferase (EC 2.1.1.284), 1 protein: 8-desmethylnovobiocic acid + S-adenosyl-L-methionine = novobiocic acid + S-adenosyl-L-homocysteine + H(+)
- Demethyldecarbamoylnovobiocin O-methyltransferase (EC 2.1.1.285), 1 protein: desmethyldescarbamoylnovobiocin + S-adenosyl-L-methionine = descarbamoylnovobiocin + S-adenosyl-L-homocysteine + H(+)
- 4-hydroxyphenylpyruvate 3-dimethylallyltransferase (EC 2.5.1.111), 1 protein: 3-(4-hydroxyphenyl)pyruvate + dimethylallyl diphosphate = 3-dimethylallyl-4-hydroxyphenylpyruvate + diphosphate
- Decarboxylase NovR (EC 4.1.-.-), 1 protein
- dTDP-4-keto-6-deoxy-D-glucose reductase (EC 1.1.1.-), 1 protein
- dTDP-glucose 4,6-dehydratase (EC 4.2.1.46), 1 protein: dTDP-alpha-D-glucose = dTDP-4-dehydro-6-deoxy-alpha-D-glucose + H2O
- C-methyltransferase NovU (EC 2.1.1.-), 1 protein
- Glucose-1-phosphate thymidylyltransferase (EC 2.7.7.24), 1 protein: dTTP + alpha-D-glucose 1-phosphate + H(+) = dTDP-alpha-D-glucose + diphosphate
- dTDP-4-dehydrorhamnose 3-epimerase (EC 5.1.3.-), 1 protein

Pathway: novobiocin biosynthesis (antibiotic biosynthesis).
